Regulator: CXCL12
Type: protein
Organism: Homo sapiens
Identifier: P48061
Protein name: Stromal cell-derived factor 1

Targets:
1. CXCL12 up-regulates Angiogenesis (phenotype) (indirect). PMID 15882617
2. CXCL12 up-regulates ACKR3 by binding. PMID 16107333
3. CXCL12 up-regulates CXCR4 by binding. PMID 11859124